# PVRL3
Organism: Homo sapiens

Ligands in cell-cell communication lists:
MLLT4: listed by Ramilowski 2015, iTALK; literature supported